An enzyme class
Reactions measured:
- H2O + Allantoate <-> Urea + (-)-Ureidoglycolate
- Ureidoglycolate <-> Urea + Glyoxylate
- (-)-Ureidoglycolate <-> Urea + Glyoxylate

EC 3.5.3.4, allantoicase (SABIO-RK enzyme)
Other names: allantoate amidinohydrolase
Class: Hydrolases > Acting on carbon-nitrogen bonds, other than peptide bonds > In linear amidines